MNXR187644: A-factor type gamma-butyrolactone 1'-reductase (1S-forming)

Reaction: H(+) + NADPH + 6-dehydro-virginiae butanolide A = NADP(+) + Virginiae butanolide A
Mass and charge balanced.
EC numbers: 1.1.1.413 (A-factor type gamma-butyrolactone 1'-reductase (1S-forming))

The same reaction in each source database:
- MetaCyc RXN-18643: virginiae butanolide A + NADP+ <= 6-dehydro-virginiae butanolide A + NADPH + H+
- ModelSEED rxn47800: NADP + (3R)-3-[(1S)-1-hydroxy-5-methylhexyl]-4-(hydroxymethyl)oxolan-2-one = NADPH + H+ + (4R)-4-(hydroxymethyl)-3-(5-methylhexanoyl)oxolan-2-one
